Formicamycins, antibacterial polyketides produced by Streptomyces formicae isolated from African Tetraponera plant-ants †Electronic supplementary information (ESI) available: General remarks; full experimental details; Fig. S1–S6; Tables S1 and S2. See DOI: 10.1039/c6sc04265a Click here for additional data file.
Formicamycins, antibacterial polyketides produced by Streptomyces formicae isolated from African Tetraponera plant-ants †Electronic supplementary information (ESI) available: General remarks; full experimental details; Fig. S1–S6; Tables S1 and S2. See DOI: 10.1039/c6sc04265a Click here for additional data file. . Zhiwei Qin, et al. Chem Sci. 2017 Apr 1;8(4):3218-3227. PMC5414599, F7

. Proposed biosynthetic pathway for the fasamycins/formicamycins. Bold bonds in 17 indicate the positions of [1,2-13C2] sodium acetate units incorporated into the polyketide backbone. cMT, C-methyltransferase; oMT, O-methyltransferase.
